# PTDSS1
Organism: Homo sapiens
Identifier: P48651
Protein name: Phosphatidylserine synthase 1

Regulation collected from pathway and interaction resources:
SCARB1 (Scavenger receptor class B member 1) acts on PTDSS1 [HPMR, Ramilowski2015; PMID 12016218, 8999945]
JMJD6 (Bifunctional arginine demethylase and lysyl-hydroxylase JMJD6) acts on PTDSS1 [HPMR, Ramilowski2015; PMID 10811223]
AR (Androgen receptor) regulates transcription of PTDSS1 [HTRIdb; PMID 20610535]
FOXP3 (Forkhead box protein P3) regulates transcription of PTDSS1 [HTRIdb; PMID 20554955]
MYCN (N-myc proto-oncogene protein) induces transcription of PTDSS1 [ExTRI, NTNU.Curated; PMID 21068393]

Intercellular roles and location: cell surface, cell surface ligand, extracellular, intracellular, transmembrane